Reaction: heptadecane + formate + 2 NADP(+) + H2O = H(+) + octadecanal + O2 + 2 NADPH
Mass and charge balanced.

The same reaction in each source database:
- BiGG: Formate + H2O H2O + 2 Nicotinamide adenine dinucleotide phosphate + Heptadecane = H+ + 2 Nicotinamide adenine dinucleotide phosphate - reduced + O2 O2 + Octadecanal C18H36O
- KEGG: Octadecanal + Oxygen + 2 NADPH + 2 H+ <=> Heptadecane + Formate + H2O + 2 NADP+
- MetaCyc: octadecanal + dioxygen + 2 NADPH + H+ => heptadecane + formate + H2O + 2 NADP+
- Rhea: octadecanal + 2 NADPH + O2 + H(+) = heptadecane + formate + 2 NADP(+) + H2O
- ModelSEED: 2 NADPH + O2 + H+ + Octadecanal = H2O + 2 NADP + Formate + Heptadecane

Names: Aldehyde decarbonylase- C17 forming; octadecanal alkane-lyase; Octadecanal alkane-lyase; aldehyde oxygenase (deformylating)
EC numbers: 4.1.99.5 (aldehyde oxygenase (deformylating))
Source identifiers: BiGG ALDDC17, KEGG R03728, MetaCyc OCTADECANAL-DECARBONYLASE-RXN, Rhea 30415, ModelSEED rxn39416
MetaNetX MNXR108378
